Possible Homo sapiens genes, matched automatically to the figure's text: VIM, HSPA9, LMNB1, TP53, MYC, TUBA1A, IL1B, LCP1, APP, CLIP1

Caption: A single network was generated from the list of proteins that were differentially expressed in 2 week-old NOD mice compared to both control strains, NON and C57BL/6. The protein spots from which these proteins were identified were selected from the hierarchical cluster of 19 protein spots that had significant expression differences between strains at 2 weeks. The gene names derived from our uploaded lists (focus genes) are represented by gray icons. White icons represent genes (or endogenous chemicals) derived solely from the IPA knowledge base and that could be algorithmically connected to the focus genes.
Paper: Molecular Phenotyping of Immune Cells from Young NOD Mice Reveals Abnormal Metabolic Pathways in the Early Induction Phase of Autoimmune Diabetes. Jian Wu, et al. PLoS One. 2012;7(10):e46941. PMC3469658, F5
Pathway figure: Molecular Phenotyping of Immune Cells from Young NOD Mice Reveals Abnormal Metabolic Pathways in the Early Induction Phase of Autoimmune Diabetes
